Caption: Major triggers and checkpoint pathways driving cellular senescence. Schematic overview of key senescence inducers—oxidative stress, endoplasmic-reticulum (ER) stress, DNA damage/DDR activation, oncogenic signaling, mitochondrial dysfunction, and telomere shortening—converging on canonical checkpoint modules within a normal cell. p53 stabilization with p21 inhibits CDKs; p16INK4A restrains CDK4/6; CDK2–Cyclin E control is depicted together with the Rb–E2F node. The outcome is durable cell-cycle arrest and a senescent phenotype characterized by enlarged morphology and secretory activity
Paper: Oxidative Stress, Inflammation, and Cellular Senescence in Neuropathic Pain: Mechanistic Crosstalk. Bojan Stojanovic, et al. Antioxidants (Basel). 2025 Oct;14(10). PMC12561125, F5
Pathway figure: Major triggers and checkpoint pathways driving cellular senescence
